Toll-Like Receptors 2 and 4 in the Pathogenesis of Chronic Obstructive Pulmonary Disease
The Role of Toll-Like Receptors 2 and 4 in the Pathogenesis of Chronic Obstructive Pulmonary Disease. Karolina Sidletskaya, et al. Int J Chron Obstruct Pulmon Dis. 2020;15:1481-1493. PMC7320879, Figure 1

The role of TLR2 and TLR4 in the formation of Th17 immune response in COPD.Abbreviations: FoxP3 – forkhead box P3, IL-6 – interleukin-6, IL-6R – IL-6 receptor, MHCII – histocompatibility complex class II, MyD88 – myeloid differentiation primary response gene 88, RORα – retineic-acid-receptor-related orphan nuclear receptor α, RORC – retineic-acid-receptor-related orphan nuclear receptor C, RORγt – retineic-acid-receptor-related orphan nuclear receptor γ, TRIF – toll/interleukin-1 receptor-domain-containing adapter-inducing interferon-β, TCR – T cell receptor, Th0 – naive T helper cell, Th1 – T helper cell type 1, Th17 – T helper cell type 17, Treg – T regulatory cell, TLR – toll-like receptorLegend: Recently three mechanisms of the influence of TLRs on the formation of T-helper immune response in COPD are proposed: 1) the activation of TLR2 signaling in dendritic cells during the presentation of antigen to Th0 cells enhances the expression of RORγt, RORC (Th17-associated transcription factors) and thus contributes to the differentiation of Th17 cells; 2) TLR2 signaling in Tregs initiates the synthesis of IL-6; IL-6, acting in an autocrine manner, inhibits the expression of FoxP3 responsible for the suppressive activity and initiates the expression of RORC in these cells; as a result, the polarization of Tregs towards Th17 cells occurs; 3) the switching from the TLR4/MyD88-dependent pathway to the TLR4/TRIF-dependent pathway in Th1 cells leads to a decrease in synthesis of IL-2 and IFN-γ and the inhibition of IL-2-mediated proliferation of these cells. Thus, the activation of these mechanisms causes an imbalance between T-helper subpopulations towards Th17 cells, which leads to COPD progression.

Text mining of the figure suggests these Homo sapiens genes: TLR2, TRA, TRB, TRD, TRG, NELFCD, RORC, FOXP3, IL6, IL6R, IRF6, TLR4, ARCN1, IL2
